A KEGG ortholog group

[Pathways]
  ABC transporters (map02010)

[Functional classification]
  KEGG Orthology (KO) > Brite Hierarchies > Protein families: signaling and cellular processes > Transporters
  Transporters > ABC transporters, prokaryotic type > Phosphate and amino acid transporters > Lysine/arginine/ornithine transporter
  Transporters > ABC transporters, prokaryotic type > Phosphate and amino acid transporters > Histidine transporter

This ortholog is histidine transport system permease protein.
KEGG ortholog K10016
Symbol: hisQ

[Genes in model organisms]
  Escherichia coli K-12 MG1655: hisQ
  Pseudomonas aeruginosa PAO1: hisQ

[Cross-references]
  COG: COG4215
  TC: 3.A.1.3.1 3.A.1.3.29

[References]
  Walshaw DL et al. Distribution of a sub-class of bacterial ABC polar amino acid transporter and identification of an N-terminal region involved in solute specificity. FEBS Lett 414:397-401 (1997) PMID:9315727
  Liu PQ et al. Modulation of ATPase activity by physical disengagement of the ATP-binding domains of an ABC transporter, the histidine permease. J Biol Chem 274:18310-8 (1999) doi:10.1074/jbc.274.26.18310
  Ren D et al. Stationary-phase quorum-sensing signals affect autoinducer-2 and gene expression in Escherichia coli. Appl Environ Microbiol 70:2038-43 (2004) doi:10.1128/AEM.70.4.2038-2043.2004
